Lipid IV(A) biosynthesis: steps and enzymes across species

Class: Glycolipid biosynthesis. Curated in 450 organisms.

Members:
- UDP-2,3-diacylglucosamine pyrophosphatase LpxG (EC 3.6.1.-), 3 proteins: UDP-2,3-diacyl-alpha-D-glucosamine + H2O = 2,3-diacyl-alpha-D-glucosaminyl 1-phosphate + UMP + 2 H(+)

Sub-pathway: lipid IV(A) from (3R)-3-hydroxytetradecanoyl-[acyl-carrier-protein] and UDP-N-acetyl-alpha-D-glucosamine
Step 1 of 6:
- Acyl-[acyl-carrier-protein]--UDP-N-acetylglucosamine O-acyltransferase (EC 2.3.1.129), 267 proteins: a (3R)-hydroxyacyl-[ACP] + UDP-N-acetyl-alpha-D-glucosamine = a UDP-3-O-[(3R)-3-hydroxyacyl]-N-acetyl-alpha-D-glucosamine + holo-[ACP]
- Probable acyl-[acyl-carrier-protein]--UDP-N-acetylglucosamine O-acyltransferase, mitochondrial (EC 2.3.1.129), 1 protein: a (3R)-hydroxyacyl-[ACP] + UDP-N-acetyl-alpha-D-glucosamine = a UDP-3-O-[(3R)-3-hydroxyacyl]-N-acetyl-alpha-D-glucosamine + holo-[ACP]
Step 2 of 6:
- UDP-3-O-acyl-N-acetylglucosamine deacetylase (EC 3.5.1.108), 314 proteins: a UDP-3-O-[(3R)-3-hydroxyacyl]-N-acetyl-alpha-D-glucosamine + H2O = a UDP-3-O-[(3R)-3-hydroxyacyl]-alpha-D-glucosamine + acetate
- Bifunctional enzyme LpxC/FabZ (EC 3.5.1.108, 4.2.1.59), 3 proteins: a UDP-3-O-[(3R)-3-hydroxyacyl]-N-acetyl-alpha-D-glucosamine + H2O = a UDP-3-O-[(3R)-3-hydroxyacyl]-alpha-D-glucosamine + acetate; a (3R)-hydroxyacyl-[ACP] = a (2E)-enoyl-[ACP] + H2O
- Probable UDP-3-O-acyl-N-acetylglucosamine deacetylase 1, mitochondrial (EC 3.5.1.108), 1 protein: a UDP-3-O-[(3R)-3-hydroxyacyl]-N-acetyl-alpha-D-glucosamine + H2O = a UDP-3-O-[(3R)-3-hydroxyacyl]-alpha-D-glucosamine + acetate
- Probable UDP-3-O-acyl-N-acetylglucosamine deacetylase 2, mitochondrial (EC 3.5.1.108), 1 protein: a UDP-3-O-[(3R)-3-hydroxyacyl]-N-acetyl-alpha-D-glucosamine + H2O = a UDP-3-O-[(3R)-3-hydroxyacyl]-alpha-D-glucosamine + acetate
- Probable UDP-3-O-acyl-N-acetylglucosamine deacetylase 3, mitochondrial (EC 3.5.1.108), 1 protein: a UDP-3-O-[(3R)-3-hydroxyacyl]-N-acetyl-alpha-D-glucosamine + H2O = a UDP-3-O-[(3R)-3-hydroxyacyl]-alpha-D-glucosamine + acetate
- Probable UDP-3-O-acyl-N-acetylglucosamine deacetylase 4, mitochondrial (EC 3.5.1.108), 1 protein: a UDP-3-O-[(3R)-3-hydroxyacyl]-N-acetyl-alpha-D-glucosamine + H2O = a UDP-3-O-[(3R)-3-hydroxyacyl]-alpha-D-glucosamine + acetate
- Probable UDP-3-O-acyl-N-acetylglucosamine deacetylase 5, mitochondrial (EC 3.5.1.108), 1 protein: a UDP-3-O-[(3R)-3-hydroxyacyl]-N-acetyl-alpha-D-glucosamine + H2O = a UDP-3-O-[(3R)-3-hydroxyacyl]-alpha-D-glucosamine + acetate
Step 3 of 6:
- UDP-3-O-(3-hydroxymyristoyl)glucosamine N-acyltransferase (EC 2.3.1.191), 24 proteins: a UDP-3-O-[(3R)-3-hydroxyacyl]-alpha-D-glucosamine + a (3R)-hydroxyacyl-[ACP] = a UDP-2-N,3-O-bis[(3R)-3-hydroxyacyl]-alpha-D-glucosamine + holo-[ACP] + H(+); UDP-3-O-[(3R)-3-hydroxytetradecanoyl]-alpha-D-glucosamine + (3R)-hydroxytetradecanoyl-[ACP] = UDP-2-N,3-O-bis[(3R)-3-hydroxytetradecanoyl]-alpha-D-glucosamine + holo-[ACP] + H(+)
- Probable UDP-3-O-acylglucosamine N-acyltransferase 1, mitochondrial (EC 2.3.1.191), 1 protein: a UDP-3-O-[(3R)-3-hydroxyacyl]-alpha-D-glucosamine + a (3R)-hydroxyacyl-[ACP] = a UDP-2-N,3-O-bis[(3R)-3-hydroxyacyl]-alpha-D-glucosamine + holo-[ACP] + H(+)
- Probable UDP-3-O-acylglucosamine N-acyltransferase 2, mitochondrial (EC 2.3.1.-), 1 protein: a UDP-3-O-[(3R)-3-hydroxyacyl]-alpha-D-glucosamine + a (3R)-hydroxyacyl-[ACP] = a UDP-2-N,3-O-bis[(3R)-3-hydroxyacyl]-alpha-D-glucosamine + holo-[ACP] + H(+)
Step 4 of 6:
- UDP-2,3-diacylglucosamine hydrolase (EC 3.6.1.54), 162 proteins: UDP-2-N,3-O-bis[(3R)-3-hydroxytetradecanoyl]-alpha-D-glucosamine + H2O = 2-N,3-O-bis[(3R)-3-hydroxytetradecanoyl]-alpha-D-glucosaminyl 1-phosphate + UMP + 2 H(+)
- UDP-2,3-diacylglucosamine pyrophosphatase LpxI (EC 3.6.1.54), 1 protein: UDP-2-N,3-O-bis[(3R)-3-hydroxytetradecanoyl]-alpha-D-glucosamine + H2O = 2-N,3-O-bis[(3R)-3-hydroxytetradecanoyl]-alpha-D-glucosaminyl 1-phosphate + UMP + 2 H(+)
Step 5 of 6:
- Lipid-A-disaccharide synthase (EC 2.4.1.182), 59 proteins: 2-N,3-O-bis[(3R)-3-hydroxytetradecanoyl]-alpha-D-glucosaminyl 1-phosphate + UDP-2-N,3-O-bis[(3R)-3-hydroxytetradecanoyl]-alpha-D-glucosamine = lipid A disaccharide (E. coli) + UDP + H(+); a lipid X + a UDP-2-N,3-O-bis[(3R)-3-hydroxyacyl]-alpha-D-glucosamine = a lipid A disaccharide + UDP + H(+)
- Probable lipid-A-disaccharide synthase, mitochondrial (EC 2.4.1.182), 1 protein: a lipid X + a UDP-2-N,3-O-bis[(3R)-3-hydroxyacyl]-alpha-D-glucosamine = a lipid A disaccharide + UDP + H(+)
Step 6 of 6:
- Tetraacyldisaccharide 4'-kinase (EC 2.7.1.130), 375 proteins: a lipid A disaccharide + ATP = a lipid IVA + ADP + H(+)
- Probable tetraacyldisaccharide 4'-kinase, mitochondrial (EC 2.7.1.130), 1 protein: a lipid A disaccharide + ATP = a lipid IVA + ADP + H(+)
